Complex: Ubiquitin E3 ligase (Cul3, ENC1, Rbx1)
Organism: Mammalia
Source: CORUM 5.0

Subunits:
Cul3
ENC1
Rbx1